Organism: Frankineae/Propionibacterineae/Pseudonocardiaceae
Source: RegPrecise 3
Regulator type: Transcription factor
Regulation mode: repressor
Genomes: Frankia sp. EAN1pec (9 genes); Frankia sp. CcI3 (7 genes); Nocardioides sp. JS614 (7 genes); Propionibacterium acnes KPA171202 (6 genes); Acidothermus cellulolyticus 11B (8 genes); Saccharopolyspora erythraea NRRL 2338 (3 genes); Actinosynnema mirum DSM 43827 (4 genes); Saccharomonospora viridis DSM 43017 (4 genes); Nakamurella multipartita DSM 44233 (8 genes)
Most common sites: CTGGCACTCAGCTAGGTCGAGTGCCAA, TTAGCACTCGACAGGGTTGAGTGCCAA, CTTGCACTCACCCATGCCGAGTGCTAA, TTGGCACTCTCCCCATGGGAGTGCCAA, TTGGCACTCACGGCGGCCGAGTGCCAG, TTGGCAGTCCTTACCACCGAGTGCCAA

Regulated gene orthologs, most conserved first:
- groL2 (Heat shock protein 60 family chaperone GroEL): 9 of 9 genomes (Franean1_3353, Francci3_4398, Noca_3982, PPA0453, Acel_0101, SACE_0527, Amir_0442, Svir_34390, Namu_4827)
- groS (Heat shock protein 60 family co-chaperone GroES): 9 of 9 genomes (Franean1_6002, Francci3_0632, Noca_3647, PPA1773, Acel_0362, SACE_6715, Amir_6544, Svir_04660, Namu_1207)
- groL (Heat shock protein 60 family chaperone GroEL): 9 of 9 genomes (Franean1_6001, Francci3_0633, Noca_3646, PPA1772, Acel_0363, SACE_6714, Amir_6543, Svir_04670, Namu_1208)
- COG2331 (Conserved hypothetical protein): 7 of 9 genomes (Franean1_0686, Francci3_4042, Noca_0787, Acel_0161, Amir_0626, Svir_32690, Namu_4645)
- hrcA (Heat shock response transcriptional regulator HrcA, HrcA family): 6 of 9 genomes (Franean1_2109, Francci3_1264, Noca_1903, PPA0915, Acel_0783, Namu_1571)
- dnaJ (Chaperone protein DnaJ): 6 of 9 genomes (Franean1_2110, Francci3_1265, Noca_1904, PPA0916, Acel_0784, Namu_1572)
- rsmE (16S ribosomal RNA methyltransferase): 6 of 9 genomes (Franean1_2111, Francci3_1266, Noca_1905, PPA0917, Acel_0785, Namu_1573)
- hsp18 (Small heat shock protein 18): 2 of 9 genomes (Acel_0609, Namu_0179)

Regulog: HrcA - Frankineae/Propionibacterineae/Pseudonocardiaceae
Biological process: Heat shock response
Effector: Heat shock
Regulator family: HrcA
